TEX26-AS1 (Homo sapiens): relations recorded in Comparative Toxicogenomics Database

TEX26-AS1 is affected by aflatoxin B1 [PMID 30157460]; benzo[e]pyrene [PMID 30157460]; bisphenol F [PMID 31601247]; fulvestrant [PMID 31601247]; methapyrilene [PMID 30157460]; propofol [PMID 35238236]; triclosan [PMID 30510588].